# hsa-miR-7112-5p

Organism: Homo sapiens
Source: miRTarBase
Content: experimentally tested microRNA to target interactions; genes are those of the organism named

Weak evidence from HITS-CLIP, PMID 19536157 (4):
- BCL2L13 (BCL2 like 13)
- BTBD9 (BTB domain containing 9)
- NUDT16L1 (nudix hydrolase 16 like 1)
- MN1 (MN1 proto-oncogene, transcriptional regulator)

Weak evidence from HITS-CLIP, PMID 23313552 (3):
GP5, PTGFRN, ZNF556

Weak evidence from HITS-CLIP, PMID 23706177 (1):
- ABCA2 (ATP binding cassette subfamily A member 2)

Weak evidence from HITS-CLIP, PMID 23824327 (2):
SLC10A6, RASSF9

Weak evidence from HITS-CLIP, PMID 27418678 (1):
MDM4

Weak evidence from PAR-CLIP, PMID 20371350 (1):
RAB22A

Weak evidence from PAR-CLIP, PMID 21572407 (1):
- EVI5L (ecotropic viral integration site 5 like)

Weak evidence from PAR-CLIP, PMID 22012620 (1):
FAM3C

Weak evidence from PAR-CLIP, PMID 23446348 (5):
- CRKL (CRK like proto-oncogene, adaptor protein)
- FBXW2 (F-box and WD repeat domain containing 2)
- PUM1 (pumilio RNA binding family member 1)
- TMEM11 (transmembrane protein 11)
- ZCCHC8 (zinc finger CCHC-type containing 8)

Weak evidence from PAR-CLIP, PMID 23592263 (11):
C2orf72, CERS1, CARM1, SP2, DHX36, PLA2G2F, SPOUT1, CPLX1, MAZ, PGAM4, SREBF2

Weak evidence from PAR-CLIP, PMID 26701625 (14):
PLXNA1 PNPLA2 ASB16 ELFN2 TBC1D24 NUMA1 TPPP PGAM1 ACTN4 MLLT1 LARP1 HMGA1 SKI NFE2L1

Weak evidence from PAR-CLIP, PMID 27292025 (11):
- TMEM41B (transmembrane protein 41B)
- TYRO3 (TYRO3 protein tyrosine kinase)
- ZDHHC24 (zDHHC palmitoyltransferase 24)
- CD180 (CD180 molecule)
- ZNF790 (zinc finger protein 790)
- PPFIBP1 (PPFIB scaffold protein 1)
- ZNF713 (zinc finger protein 713)
- COLGALT1 (collagen beta(1-O)galactosyltransferase 1)
- YES1 (YES proto-oncogene 1, Src family tyrosine kinase)
- LRRC3C (leucine rich repeat containing 3C)
- RTCA (RNA 3'-terminal phosphate cyclase)
